Organism: Mus musculus

Receptors in cell-cell communication lists:
Cd8a (T-cell surface glycoprotein CD8 alpha chain): listed by LIANA mouse consensus
Cd8b1: listed by LIANA mouse consensus

Ligand: C920025E04Rik